The HelioRhodopsin (HelioR) Family (TC 3.E.3)
=============================================

Transporter Classification Database family. Class 3: Primary Active Transporters; subclass 3.E: Light absorption-driven transporters. Superfamily: Transporter-Opsin-G protein-coupled receptor (TOG) Superfamily.

The HelioRhodopsin (HelioR) Family

Many organisms capture or sense sunlight using rhodopsin pigments, integral 7 TMS membrane proteins that bind retinal chromophores. Rhodopsin, both from animals and microorganims, are members of the TOG superfamily (Yee et al. 2013). The 7 helices form a pocket in which retinal is linked covalently as a protonated Schiff base to a lysine in the seventh TMS (Pushkarev et al. 2018). Heliorhodopsins are distantly related to microbial rhodopsins (MR, TC# 3.E.1), and animal rhodopsins (TC# 9.A. 14.1) but they are embedded in the membrane with their N termini facing the cell cytoplasm, an orientation that is opposite to that of MRs and animal rhodopsins. Heliorhodopsins show photocycles that last about 5 seconds, suggesting that they have light-sensory activity. The photocycles accompany retinal isomerization and proton transfer, as in other rhodopsins, but protons are never released from the protein, even transiently. Thus, they are not believed to transport protons across the membrane. Heliorhodopsins are abundant and distributed globally in Archaea, Bacteria, Eukarya and their viruses. They are widespread in the microbial world (Pushkarev et al. 2018).

The conserved E107 in TMS3 of heliorhodopsin 48C12 (TC# 3.E.3.1.1) may be the counterion of the protonated Schiff base, as in microbial rhodopsins. From pH titration studies, the pKa was determined to be 11.5 for the Schiff base. Light converts the all trans Schiff base retinal in heliorhodopsin to 13-cis. The Schiff base proton is transferred to the proton-accepting group in the M intermediate, which involves H23 and H80 but not E107. Thus, this accepting group is probably located within the N-terminal region of heliorhodopsins that faces the cytoplasmic side, assuming that the membrane topology of heliorhodopsins is opposite to that of microbial rhodopsins as proposed (Pushkarev et al. 2018). A 2.4-Å-resolution structure of HeR from an uncultured Thermoplasmatales archaeon SG8-52-1 (GenBank sequence ID LSSD01000000) is available (Shihoya et al. 2019). Structural and biophysical analyses revealed the similarities and differences between HeRs and type-1 microbial rhodopsins. The overall fold of HeR is similar to that of bacteriorhodopsin. A linear hydrophobic pocket in HeR accommodates a retinal configuration and isomerization as in the type-1 rhodopsin, although most of the residues constituting the pocket are divergent. Hydrophobic residues fill the space in the extracellular half of HeR, preventing the permeation of protons and ions. The structure reveals an unexpected lateral fenestration above the β-ionone ring of the retinal chromophore, which has a critical role in capturing retinal from environment sources (Shihoya et al. 2019).

Heliorhodopsins (HeRs) are present in bacteria, archaea, algae and algal viruses (Shihoya et al. 2019) and less than 15% sequence identity with type-1 and type-2 (animal) rhodopsins. HeRs exhibit a reverse orientation in the membrane compared with the other rhodopsins. The X-ray crystal structure of heliiorhodopsin (HeR) 48C12 was elucidated after the first report on a HeR variant from Thermoplasmatales archaeon SG8-52-1, which revealed the water-mediated hydrogen-bonding network connected to the Schiff base region in the cytoplasmic side (Tomida et al. 2021). An inverse hydrogen-bonding change between the protonated retinal schiff base and water molecules upon photoisomerization in heliorhodopsin 48C12 (Tomida et al. 2021).